SLC10A2: pathway-derived functional interactions
Reactome functional interaction network. Organism: Homo sapiens.

- SLC10A2 is acted on by [activation] NCOA1, NCOA2, NR1H4, RXRA.
- SLC10A2 is acted on by [expression control] RARA.